octopine degradation

Source: MetaCyc pathway diagram

Identifier: OCTOPINEDEG-PWY

Processes:
1. D-octopine + H2O + A => A(H2) + arg + pyruvate
   catalysed by: octopine oxidase (OoxB, OoxA)
